A lipid-related gene of Rattus norvegicus (LIPID MAPS Proteome Database).

Similarity: Belongs to the AB hydrolase superfamily. Lipase family
GO function: hydrolase activity, acting on ester bonds (IEA)
GO process: lipid catabolic process (IEA)
Domains: Alpha/Beta hydrolase fold; Alpha/beta hydrolase fold-1; Lipase, eukaryotic; Partial AB-hydrolase lipase domain

The entry described above is Lipn, lipase, family member N (Rattus norvegicus).